quinolobactin biosynthetic gene cluster from Pseudomonas fluorescens (MIBiG BGC0000925)

Organism: Pseudomonas fluorescens (NCBI taxon 294)
Biosynthetic class: other
Locus: AY271621.1
Annotation: completeness unknown, quality questionable.

Compounds
- quinolobactin: C11H9NO4, 219.0532 Da; SMILES COC1=CC(=NC2=C(O)C=CC=C12)C(O)=O; bioactivity: siderophore; database ids npatlas:NPA017785

Genes, in cluster order
- qbsN (AAQ21378.1; 447 aa, - strand): QbsN. predicted role: transport
- qbsM (AAL65278.2; 415 aa, - strand): QbsM. predicted role: transport
- qbsL (AAL65279.1; 905 aa, - strand): QbsL. predicted role: biosynthetic, additional; domain order AMP-binding
- qbsK (AAL65280.1; 600 aa, - strand): QbsK. predicted role: biosynthetic, additional
- qbsJ (AAL65281.1; 345 aa, - strand): QbsJ. predicted role: biosynthetic, additional; domain order oMT
- qbsI (AAL65282.1; 669 aa, - strand): QbsI. predicted role: transport
- qbsA (AAL65283.1; 267 aa, + strand): QbsA. predicted role: regulatory
- qbsB (AAL65284.1; 363 aa, + strand): QbsB. predicted role: biosynthetic, additional; domain order Aminotran_1_2
- qbsC (AAL65285.1; 387 aa, + strand): QbsC. predicted role: biosynthetic, additional; domains ThiF
- qbsD (AAL65286.1; 137 aa, + strand): QbsD
- qbsE (AAL65287.1; 90 aa, + strand): QbsE
- qbsF (AAL65288.1; 284 aa, + strand): QbsF
- qbsG (AAL65289.1; 461 aa, + strand): QbsG. predicted role: other
- qbsH (AAL65290.1; 218 aa, + strand): QbsH
- AAQ21379.1 (172 aa, - strand): unknown. predicted role: biosynthetic, additional

References: PMID 15066027